# The Tapasin (Tapasin) Family (TC 8.A.196)

Transporter Classification Database family. Class 8: Accessory Factors Involved in Transport; subclass 8.A: Auxiliary transport proteins.

The Tapasin (Tapasin) Family

Tapasin is a component of the antigen processing and presentation pathway, which binds to MHC class I coupled with beta2-microglobulin/B2M. Association between TAPBPR and MHC class I occurs in the absence of a functional peptide-loading complex (PLC). The loading of newly synthesised MHC class I molecules (MHCI) with peptides requires the involvement of several endoplasmic reticulum (ER)-resident cofactors including calnexin (TC# 8.A.165), calreticulin (TC# 8.A.197), transporter associated with antigen processing, ERp57 (TC# 8.A.88.2.7) and tapasin. In the absence of tapasin, MHC I complexes are loaded with suboptimal peptides and their recognition by cytotoxic T cells raised to high-affinity, immunodominant peptide epitopes is impaired (Gao et al. 2004).

Major histocompatibility complex encoded class I (MHC-I) molecules bind a broad spectrum of peptides generated in the cytoplasm and encountered during protein folding and maturation in the ER. For cell surface expression and recognition by T cell receptors (TCR) and natural killer (NK) receptors, MHC-I requires loading with high affinity peptides. Peptide optimization is catalyzed by either of two pathways (Margulies et al. 2020). The first is via the peptide-loading complex (PLC) which consists of the transporter associated with antigen processing (TAP)1/TAP2 heterodimer, tapasin (an ER resident chaperone, also known as TAP-binding protein (TAPBP)), ERp57 (an oxidoreductase TC# 8.A.88.2.7), and calreticulin (a sugar-binding chaperone; TC# 8.A.197). The second pathway depends on TAP-binding protein, related (TAPBPR), a PLC-independent chaperone, that is similar in amino acid sequence and structure to tapasin. Margulies et al. 2020 review recent functional, structural, and computational dynamic studies of tapasin and TAPBPR that contribute to a vivid description of the molecular changes in MHC-I molecules that accompany tapasin or TAPBPR interaction.